Pathway figure: Schematic illustration depicts the activation of alternative receptor tyrosine kinases that bypass the EGFR pathway and/or activate signaling pathways downstream of EGFR that may induce resistance to anti-EGFR therapies
Paper: Strategic plans to promote head and neck cancer translational research within Radiation Therapy Oncology Group: A report from the Translational Research Program. Christine H. Chung, et al. Int J Radiat Oncol Biol Phys. ;69(2 Suppl):S67-S78. PMC2064008, F2
